MNXR153088: 4-trimethylammoniobutanoate,2-oxoglutarate:oxygen oxidoreductase (3-hydroxylating)

Reaction: 2-oxoglutarate (MNXM1368744) + O2 (MNXM735438) + 4-(trimethylamino)butanoate (MNXM738927) = CO2 (MNXM13) + succinate (MNXM25) + carnitine (MNXM731667)
Mass and charge balanced.
Compounds:
- 2-oxoglutarate (MNXM1368744; chebi:16810), C5H4O5, charge -2, SMILES O=C([O-])CCC(=O)C(=O)[O-]
- O2 (MNXM735438; chebi:15379), O2, charge 0, SMILES O=O
- 4-(trimethylamino)butanoate (MNXM738927; chebi:16244), C7H15NO2, charge 0, SMILES C[N+](C)(C)CCCC(=O)[O-]
- CO2 (MNXM13; chebi:16526), CO2, charge 0, SMILES O=C=O
- succinate (MNXM25; chebi:30031), C4H4O4, charge -2, SMILES O=C([O-])CCC(=O)[O-]
- carnitine (MNXM731667; chebi:17126), C7H15NO3, charge 0, SMILES C[N+](C)(C)CC(O)CC(=O)[O-]
EC numbers: 1.14.11.1 (gamma-butyrobetaine dioxygenase)

The same reaction in each source database:
- KEGG R02397 (4-trimethylammoniobutanoate,2-oxoglutarate:oxygen oxidoreductase (3-hydroxylating)): 4-Trimethylammoniobutanoate + 2-Oxoglutarate + Oxygen <=> Carnitine + Succinate + CO2
- Rhea 24028: 4-(trimethylamino)butanoate + 2-oxoglutarate + O2 = carnitine + succinate + CO2
- SABIO-RK 2337: O2 + 2-Oxoglutarate + 4-Trimethylammoniobutanoate = CO2 + Succinate + Carnitine
- ModelSEED rxn39339 (4-Trimethylammoniobutanoate,2-oxoglutarate:oxygen oxidoreductase (3-hydroxylating)): O2 + 2-Oxoglutarate + gamma-butyrobetaine = CO2 + Succinate + Carnitine
